foxh1 (ZFIN:ZDB-GENE-000616-15)
Organism: Danio rerio
Type: Gene Ontology causal activity model

Annotated activities:
- foxh1 has DNA-binding transcription factor activity, RNA polymerase II-specific [direct assay: PMID 17306248]
- foxh1 has DNA-binding transcription repressor activity, RNA polymerase II-specific [direct assay: PMID 26618989]
- foxh1 has RNA polymerase II transcription regulatory region sequence-specific DNA binding [direct assay: PMID 26618989]
- foxh1 has SMAD binding [mutant phenotype: PMID 21637786]
- foxh1 acts causally upstream of or within dorsal/ventral pattern formation [mutant phenotype: PMID 10996071]
- foxh1 acts causally upstream of or within regulation of gene expression [mutant phenotype: PMID 10996071]
- foxh1 acts causally upstream of or within axial mesoderm morphogenesis [mutant phenotype: PMID 21637786]
- foxh1 acts causally upstream of or within hypothalamus development [mutant phenotype: PMID 9007238]
- foxh1 acts causally upstream of or within notochord formation [mutant phenotype: PMID 21637786]
- foxh1 acts causally upstream of or within embryonic heart tube left/right pattern formation [mutant phenotype: PMID 21637786]
- foxh1 acts causally upstream of or within blood vessel development [mutant phenotype: PMID 17306248]
- foxh1 acts causally upstream of or within lens placode formation involved in camera-type eye formation [mutant phenotype: PMID 9007234]
- foxh1 acts causally upstream of or within regulation of transcription by RNA polymerase II [genetic interaction: PMID 17306248]
- foxh1 acts causally upstream of or within regulation of BMP signaling pathway (part of heart jogging) [mutant phenotype: PMID 23358434, PMID 9334285]
- foxh1 acts causally upstream of or within prechordal plate formation [mutant phenotype: PMID 21637786]
- foxh1 acts causally upstream of or within mesoderm formation [mutant phenotype: PMID 10996071]
- foxh1 acts causally upstream of or within determination of left/right symmetry [mutant phenotype: PMID 9334285]
- foxh1 acts causally upstream of or within heart looping [mutant phenotype: PMID 9334285]
- foxh1 acts causally upstream of or within axial mesodermal cell fate specification [mutant phenotype: PMID 21637786]
- foxh1 acts causally upstream of or within floor plate development [mutant phenotype: PMID 9007234]
- foxh1 acts causally upstream of or within floor plate formation [mutant phenotype: PMID 10694427]
- foxh1 acts causally upstream of or within notochord development [mutant phenotype: PMID 9007234]
- foxh1 acts causally upstream of or within endoderm formation [mutant phenotype: PMID 10996071]
- foxh1 acts causally upstream of or within mesendoderm development [genetic interaction: PMID 21637786]
- foxh1 acts causally upstream of or within embryonic heart tube morphogenesis [mutant phenotype: PMID 9334285]
- foxh1 acts causally upstream of or within cell migration involved in gastrulation [mutant phenotype: PMID 17719025]
- foxh1 acts causally upstream of or within somite rostral/caudal axis specification [mutant phenotype: PMID 21637786]
- foxh1 acts causally upstream of or within brain morphogenesis [mutant phenotype: PMID 9007238]
- foxh1 acts causally upstream of or within Spemann organizer formation at the embryonic shield [mutant phenotype: PMID 10996071]
- foxh1 acts causally upstream of or within specification of animal organ position [mutant phenotype: PMID 10903181]
- foxh1 acts causally upstream of or within negative regulation of transcription by RNA polymerase II [direct assay: PMID 26618989]
- foxh1 has sequence-specific DNA binding [mutant phenotype: PMID 21637786]
- foxh1 has transcription cis-regulatory region binding [direct assay: PMID 26618989]
Other statements:
- foxh1 (located in chromatin) [direct assay: PMID 26618989]
- foxh1 (located in nucleus) [curator inference: PMID 17306248]